Schematic overview of the pathways linking glucocorticoids and their precursors to their urine metabolites
Human steroid biosynthesis, metabolism and excretion are differentially reflected by serum and urine steroid metabolomes: A comprehensive review. Lina Schiffer, et al. J Steroid Biochem Mol Biol. 2019 Nov;194:105439. PMC6857441, Fig. 7

Schematic overview of the pathways linking glucocorticoids and their precursors to their urine metabolites. The glucocorticoid biosynthetic pathway is shown on the left. The metabolism of each steroid is shown from left to right and the structures of the major urine products are shown. Phase 2 conjugation reactions are not indicated in the figure.

Candidate Homo sapiens genes, from OCR of the figure and alias matching: HSD11B2, CYP11B1, CYP21A2, HSD11B1
